Organism: Stenotrophomonas maltophilia (strain K279a)

Sub-pathway: deamido-NAD(+) from nicotinate D-ribonucleotide
Step 1 of 1: Probable nicotinate-nucleotide adenylyltransferase, gene nadD (Smlt3482), UniProt B2FPR4, EC 2.7.7.18
  nicotinate beta-D-ribonucleotide + ATP + H(+) = deamido-NAD(+) + diphosphate [RHEA:22860]
  Evidence for the pathway: by sequence model

Sub-pathway: quinolinate from L-kynurenine
Step 1 of 3: Kynurenine 3-monooxygenase, gene kmo (Smlt3161), UniProt B2FL98, EC 1.14.13.9
  L-kynurenine + NADPH + O2 + H(+) = 3-hydroxy-L-kynurenine + NADP(+) + H2O [RHEA:20545]
  Cofactors: FAD
  Function: Catalyzes the hydroxylation of L-kynurenine (L-Kyn) to form 3-hydroxy-L-kynurenine (L-3OHKyn). Required for synthesis of quinolinic acid.
  Evidence for the pathway: by sequence model
Step 2 of 3: Kynureninase, gene kynU (Smlt3160), UniProt B2FL97, EC 3.7.1.3
  L-kynurenine + H2O = anthranilate + L-alanine + H(+) [RHEA:16813]
  3-hydroxy-L-kynurenine + H2O = 3-hydroxyanthranilate + L-alanine + H(+) [RHEA:25143]
  Cofactors: pyridoxal 5'-phosphate
  Evidence for the pathway: by sequence model

Pathway: NAD(+) biosynthesis (cofactor biosynthesis) in Stenotrophomonas maltophilia (strain K279a).
